Text mining of the figure suggests these Homo sapiens genes: HSD17B3, HSD17B1, CYP1A1, CYP1A2, CYP3A4, CYP1B1

Caption: Catechol estrogens synthesis pathway in humans and the possible homologs identified in schistosome species. In green are highlighted the possible homologs and in yellow are highlighted the homologs with an e-value close to the cut-off (10−5)
Paper: Insights into the State of the Art of Urogenital Schistosomiasis with a Focus on Infertility. Rafaella P. Marques, et al. Trop Med Infect Dis. 2024 Aug;9(8). PMC11360082, F2
Pathway figure: Catechol estrogens synthesis pathway in humans and the possible homologs identified in schistosome species
